Drug: Lunsekimig (USAN/INN)
KEGG drug D13054

Properties:
* Formula: C3023H4618N856O1004S21
* Exact mass: 69647.0751
* Mol weight: 69689.56
* Type: Peptide Multispecific antibody
* Sequence: DVQLVESGGG VVQPGGSLRL SCAASGRTFS SYRMGWFRQA PGKEREFVAA LSGDGYSTYT ANSVKGRFTI SRDNSKNTVY LQMNSLRPED TALYYCAAKL QYVSGWSYDY PYWGQGTLVT VSSGGGGSGG GGSGGGGSGG GGSGGGGSGG GGSGGGGSEV QLVESGGGVV QPGGSLRLSC AASGFTFNNY AMKWVRQAPG KGLEWVSSIT TGGGSTDYAD SVKGRFTISR DNSKNTLYLQ MNSLRPEDTA LYYCANVPFG YYSEHFSGLS FDYRGQGTLV TVSSGGGGSG GGSEVQLVES GGGVVQPGGS LRLSCAASGS GFGVNILYWY RQAAGIEREL IASITSGGIT NYVDSVKGRF TISRDNSENT MYLQMNSLRA EDTGLYYCAS RNIFDGTTEW GQGTLVTVSS GGGGSGGGSE VQLVESGGGV VQPGGSLRLS CAASGFTFRS FGMSWVRQAP GKGPEWVSSI SGSGSDTLYA DSVKGRFTIS RDNSKNTLYL QMNSLRPEDT ALYYCTIGGS LSRSSQGTLV TVSSGGGGSG GGSEVQLVES GGGVVQPGGS LRLSCAASGF TFADYDYDIG WFRQAPGKER EGVSCISNRD GSTYYADSVK GRFTISRDNS KNTVYLQMNS LRPEDTALYY CAVEIHCDDY GVENFDFDPW GQGTLVTVSS A (Disulfide bridge: 22-96, 180-254, 315-388, 441-515, 565-641, 595-647)

Efficacy:
* Antiasthmatic, Anti-inflammatory

Targets:
* IL13
* TSLP
* ALB

Pathways of the targets:
* Cytokine-cytokine receptor interaction (hsa04060)
* JAK-STAT signaling pathway (hsa04630)
* Th1 and Th2 cell differentiation (hsa04658)
* Fc epsilon RI signaling pathway (hsa04664)

Classification:
* Target-based classification of drugs > Cytokines and receptors > Cytokines > Interleukins > IL13
* Target-based classification of drugs > Cytokines and receptors > Cytokines > CSF and other factors > TSLP
* Target-based classification of drugs > Not elsewhere classified > Organismal systems > Circulatory system > ALB

Comment:
* Treatment of asthma and inflammatory diseases

Cross-references:
* CAS: 2770858-49-4
* PubChem: 505917327
